Demeclocycline Predicted Metabolism Pathway (SMP0174523)

Organism: Homo sapiens
Category: Metabolic

Summary
Metabolites of Demeclocycline are predicted with biotransformer.

Proteins
Cytochrome P450 3A4 (CYP3A4, P08684)

Compounds and other labels in the diagram
Demeclocycline; Liver

References
PMID 35536252, PMID 11181494, PMID 3460094, PMID 3267210